MNXR197461: reaction in the MetaNetX namespace

Reaction: 4-demethylpremithracinone (MNXM1372566) + 2 NADP(+) (MNXM5) + H2O (WATER) = (4S)-2-acetyl-3,4,8,10,11,12-hexahydroxy-1,4-dihydrotetracen-1-one (MNXM1372599) + 3 H(+) (MNXM1) + O2 (MNXM735438) + 2 NADPH (MNXM738702)
Mass and charge balanced.
Compounds:
- 4-demethylpremithracinone (MNXM1372566; metacycM:CPD-14360), C20H16O9, charge 0, SMILES CC(=O)C1=C(O)[C@@H](O)[C@@H]2C=C3C=C4C=C(O)C=C(O)C4=C(O)C3=C(O)[C@]2(O)C1=O
- NADP(+) (MNXM5; chebi:58349), C21H25N7O17P3, charge -3, SMILES NC(=O)C1=CC=C[N+]([C@@H]2O[C@H](COP(=O)([O-])OP(=O)([O-])OC[C@H]3O[C@@H](N4C=NC5=C4N=CN=C5N)[C@H](OP(=O)([O-])[O-])[C@@H]3O)[C@@H](O)[C@H]2O)=C1
- H2O (WATER; mnx:WATER), H2O, charge 0, SMILES [H]O[H]
- (4S)-2-acetyl-3,4,8,10,11,12-hexahydroxy-1,4-dihydrotetracen-1-one (MNXM1372599; metacycM:CPD-14359), C20H13O8, charge -1, SMILES CC(=O)C1=C([O-])[C@@H](O)C2=CC3=C(C(O)=C4C(O)=CC(O)=CC4=C3)C(O)=C2C1=O
- H(+) (MNXM1; mnx:PROTON), H, charge 1, SMILES [H+]
- O2 (MNXM735438; chebi:15379), O2, charge 0, SMILES O=O
- NADPH (MNXM738702; chebi:57783), C21H26N7O17P3, charge -4, SMILES NC(=O)C1=CN([C@@H]2O[C@H](COP(=O)([O-])OP(=O)([O-])OC[C@H]3O[C@@H](N4C=NC5=C4N=CN=C5N)[C@H](OP(=O)([O-])[O-])[C@@H]3O)[C@@H](O)[C@H]2O)C=CC1

The same reaction in each source database:
- MetaCyc RXN-13389: (4S)-2-acetyl-3,4,8,10,11,12-hexahydroxy-1,4-dihydrotetracen-1-one + dioxygen + 2 NADPH + 3 H+ => 4-demethylpremithracinone + H2O + 2 NADP+
